Caption: Illustration of systemic changes resulting from EMF inoculation within a poplar cell. Transcriptional changes of enzymes are represented by colored boxes, and those of transmembrane transporters are represented by colored circles; biosynthetic routes are illustrated in rounded rectangles that are colored according to the enzymatic and metabolic regulation patterns found within them. Metabolites and compound classes also are colored according to their respective regulation patterns. Metabolites that are colored in red were detected by GC-MS measurements. ACC, Acetyl-CoA carboxylase; Ac-CoA, acetyl-CoA; biosyn, biosynthesis; CHS, chalcone synthase; Cyto, cytosol; DHAP, dihydroxyacetone phosphate; E4P, erythrose 4-phosphate; FA, fatty acid; G3P, glyceraldehyde 3-phosphate; GAPDH, glyceraldehyde-3-phosphate dehydrogenase; GDH2, Glu dehydrogenase2; GOGAT, Gln oxoglutarate aminotransferase; GS, Glu synthase; GST, glutathione S-transferase; ISPS, isoprene synthase; KAT, 3-ketoacyl-CoA thiolase; KPI, Kunitz protease inhibitor; NAS3, nicotianamine synthase; NIA, nitrite reductase; NRT1, nitrate transporter; OA, oxaloacetate; 2OG, 2-oxogluterate; PAL, Phe ammonia lyase; PEP, phosphoenolpyruvate; PPP, pentose phosphate pathway; PPT, phosphoenolpyruvate/phosphate translocator; Phpyr, phenylpyruvate; PolyOxid, polyamine oxidase; Pyr, pyruvate; SAM, S-adenoysl-l-Met; TPI, triosephosphate isomerase; trans, transporter; XGE, xyloglucan endotransglucosylase.
Paper: Mycorrhiza-Triggered Transcriptomic and Metabolomic Networks Impinge on Herbivore Fitness. Moritz Kaling, et al. Plant Physiol. 2018 Apr;176(4):2639-2656. PMC5884605, F8
Pathway figure: Illustration of systemic changes resulting from EMF inoculation within a poplar cell
